Characterization of the Corynebacterium glutamicum dehydroshikimate dehydratase QsuB and its potential for microbial production of protocatechuic acid
Characterization of the Corynebacterium glutamicum dehydroshikimate dehydratase QsuB and its potential for microbial production of protocatechuic acid. Ekaterina A. Shmonova, et al. PLoS One. 2020;15(8):e0231560. PMC7442255, F1

(A) Synthesis of DHS from glucose. (B) Formation of 3,4-DHBA from DHS with the help of DSD. Abbreviations: β-CMA - β-carboxy-cis,cis-muconic acid; DAHP—3-deoxy-D-arabino-heptulosonate-7-phosphate; DHQ—3-dehydroquinate; E4P - erythrose 4-phosphate; PEP—phosphoenolpyruvate.
